Reaction: acetate (MNXM26) + Chitosan (MNXM732463) = Chitin monomer (MNXM92167) + H2O (WATER)
Not balanced or not checked.

The same reaction in each source database:
- BiGG: Acetate + H+ + Chitosan C6H11NO4 = H2O H2O + Chitin  monomer  C8H13NO5

Names: Chitin deacetylase

Source identifiers: BiGG CHTNDA
MetaNetX MNXR96718
